Ligand: fMet-Ile-Phe-Leu
Type: peptide

Targets:
1. FPR1 [Fpr1] (agonist, full agonist; pEC50 9.5; mouse; PMID 23160941)
2. FPR1 [FPR1] (agonist, full agonist; pEC50 10.5; human; PMID 2825171)